Receptor: CXCR2
Organism: Homo sapiens
Protein name: C-X-C chemokine receptor type 2

Ligands in cell-cell communication lists:
- CXCL2 (C-X-C motif chemokine 2): listed by Baccin 2019 (via LIANA), CellCall (via LIANA), CellChatDB (via LIANA), CellChatDB v2, CellPhoneDB (via LIANA), CellPhoneDB v5, CellTalkDB, Cellinker (via LIANA), ConnectomeDB2025, Guide to Pharmacology (via LIANA), HPMR (via LIANA), ICELLNET (via LIANA), ICELLNET v2, Kirouac 2010 (via LIANA), LIANA consensus, LRdb, NicheNet v1, NicheNet v2, OmniPath ligrecextra, Pavlicev 2017, Qiao 2014, Ramilowski 2015, connectomeDB2020, iTALK; CXCL signalling; secreted signaling; KEGG: hsa04060; Signaling by Chemokines; ligand-receptor; Chemokine: CXC; secreted ligand; literature supported; stimulation; cytokine; PMID 24218476, 8702798, 22633458, 10699158, 9260277, 23904157, 8550564, 12964882, 1379593, 8940121, 16189514, 38309677, 10188995
- CXCL3 (C-X-C motif chemokine 3): listed by Baccin 2019 (via LIANA), CellCall (via LIANA), CellChatDB (via LIANA), CellChatDB v2, CellPhoneDB (via LIANA), CellPhoneDB v5, CellTalkDB, Cellinker (via LIANA), ConnectomeDB2025, Guide to Pharmacology (via LIANA), ICELLNET (via LIANA), ICELLNET v2, Kirouac 2010 (via LIANA), LIANA consensus, LRdb, NicheNet v1, NicheNet v2, OmniPath ligrecextra, Pavlicev 2017, Qiao 2014, Ramilowski 2015, connectomeDB2020, iTALK; CXCL signalling; secreted signaling; KEGG: hsa04060; Signaling by Chemokines; ligand-receptor; Chemokine: CXC; secreted ligand; literature supported; stimulation; cytokine; PMID 24218476, 8702798, 22633458, 10699158, 23904157, 8550564, 12964882, 1379593, 8940121, 16189514, 9260277, 38309677, 10188995
- CXCL1 (Growth-regulated alpha protein): listed by CellCall (via LIANA), CellChatDB (via LIANA), CellChatDB v2, CellPhoneDB (via LIANA), CellPhoneDB v5, CellTalkDB, Cellinker (via LIANA), ConnectomeDB2025, Guide to Pharmacology (via LIANA), ICELLNET (via LIANA), ICELLNET v2, Kirouac 2010 (via LIANA), LIANA consensus, LRdb, NicheNet v1, NicheNet v2, OmniPath ligrecextra, Pavlicev 2017, Qiao 2014, Ramilowski 2015, connectomeDB2020, iTALK; CXCL signalling; secreted signaling; KEGG: hsa04060; Signaling by Chemokines; ligand-receptor; Chemokine: CXC; secreted ligand; literature supported; stimulation; cytokine; PMID 24218476, 22633458, 8702798, 10699158, 20044480, 1379593, 10188995, 8940121, 8550564, 8137938, 9195914, 8662882, 7592830, 28389721, 12964882, 9126332, 16189514, 12628493, 9260277, 12549928, 10216072, 38309677
- CXCL5 (C-X-C motif chemokine 5): listed by CellCall (via LIANA), CellChatDB (via LIANA), CellChatDB v2, CellPhoneDB (via LIANA), CellPhoneDB v5, CellTalkDB, Cellinker (via LIANA), ConnectomeDB2025, Guide to Pharmacology (via LIANA), ICELLNET (via LIANA), ICELLNET v2, Kirouac 2010 (via LIANA), LIANA consensus, LRdb, NicheNet v1, NicheNet v2, OmniPath ligrecextra, Pavlicev 2017, Qiao 2014, Ramilowski 2015, connectomeDB2020, iTALK; CXCL signalling; secreted signaling; KEGG: hsa04060; Signaling by Chemokines; ligand-receptor; Chemokine: CXC; secreted ligand; literature supported; stimulation; cytokine; PMID 24218476, 22633458, 10699158, 8702798, 9692902, 9485196, 12964882, 16189514, 38339310, 10593335
- CXCL6 (C-X-C motif chemokine 6): listed by Baccin 2019 (via LIANA), CellCall (via LIANA), CellChatDB (via LIANA), CellChatDB v2, CellPhoneDB (via LIANA), CellPhoneDB v5, CellTalkDB, Cellinker (via LIANA), ConnectomeDB2025, Guide to Pharmacology (via LIANA), ICELLNET (via LIANA), ICELLNET v2, LIANA consensus, LRdb, NicheNet v1, NicheNet v2, OmniPath ligrecextra, Pavlicev 2017, Qiao 2014, Ramilowski 2015, connectomeDB2020, iTALK; CXCL signalling; secreted signaling; KEGG: hsa04060; Signaling by Chemokines; ligand-receptor; Chemokine: CXC; secreted ligand; literature supported; stimulation; cytokine; PMID 24218476, 22633458, 9692902, 12964882, 10593335, 9485196, 8702798, 16189514
- PPBP (Platelet basic protein): listed by CellCall (via LIANA), CellChatDB (via LIANA), CellChatDB v2, CellPhoneDB (via LIANA), CellPhoneDB v5, CellTalkDB, Cellinker (via LIANA), ConnectomeDB2025, Guide to Pharmacology (via LIANA), ICELLNET (via LIANA), ICELLNET v2, Kirouac 2010 (via LIANA), LIANA consensus, LRdb, NicheNet v1, NicheNet v2, OmniPath ligrecextra, Pavlicev 2017, Qiao 2014, Ramilowski 2015, connectomeDB2020, iTALK; CXCL signalling; secreted signaling; KEGG: hsa04060; Signaling by Chemokines; ligand-receptor; Chemokine: CXC; secreted ligand; literature supported; stimulation; cytokine; PMID 24218476, 22633458, 24335961, 1427896, 8702798, 8195702, 8137938, 10699158, 8550564, 9126332, 16189514
- CXCL8 (Interleukin-8): listed by CellCall (via LIANA), CellChatDB (via LIANA), CellChatDB v2, CellPhoneDB (via LIANA), CellPhoneDB v5, CellTalkDB, Cellinker (via LIANA), ConnectomeDB2025, Guide to Pharmacology (via LIANA), ICELLNET (via LIANA), ICELLNET v2, Kirouac 2010 (via LIANA), LIANA consensus, LRdb, NicheNet v1, NicheNet v2, OmniPath ligrecextra, Pavlicev 2017, Qiao 2014, connectomeDB2020, iTALK; CXCL signalling; secreted signaling; KEGG: hsa04060; Signaling by Chemokines; ligand-receptor; Chemokine: CXC; secreted ligand; stimulation; cytokine; PMID 24218476, 1891716, 1379593, 11511101, 10188995, 15946947, 8940121, 15282370, 9464567, 8702798, 8626516, 8137938, 10699158, 23597562, 22904195, 9553055, 7559482, 9126332, 9195914, 8550564, 9485196, 8245475, 9725262, 10216072, 7592830, 10206993, 19190236, 12628493, 32610344, 8662882, 11350788
- GNAI2 (Guanine nucleotide-binding protein G(i) subunit alpha-2): listed by CellTalkDB, Cellinker (via LIANA), LIANA consensus, LRdb, OmniPath ligrecextra, Ramilowski 2015, connectomeDB2020, iTALK; plasma membrane ligand; literature supported; PMID 8662698
- VASP (Vasodilator-stimulated phosphoprotein): listed by CellTalkDB, Cellinker (via LIANA), LIANA consensus, LRdb, OmniPath ligrecextra, Ramilowski 2015, connectomeDB2020, iTALK; secreted ligand; literature supported; PMID 19435808, 21876773
- MIF (Macrophage migration inhibitory factor): listed by CellTalkDB, ConnectomeDB2025, ICELLNET (via LIANA), ICELLNET v2, NicheNet v2, connectomeDB2020; Cytokine; secreted ligand; PMID 17435771, 18852457
- IL8: listed by LRdb, Ramilowski 2015, iTALK; literature supported; cytokine; PMID 11511101, 1379593, 10188995, 15946947, 8940121, 15282370, 9464567, 8702798, 8626516
- AGT (Angiotensinogen): listed by NicheNet v1; predicted
- ANXA1 (Annexin A1): listed by NicheNet v1; predicted
- APLN (Apelin): listed by NicheNet v1; predicted
- APP (Amyloid-beta precursor protein): listed by NicheNet v1; predicted
- C3 (Complement C3): listed by NicheNet v1; predicted
- C5 (Complement C5): listed by NicheNet v1; predicted
- CCL19 (C-C motif chemokine 19): listed by NicheNet v1; predicted
- CCL20 (C-C motif chemokine 20): listed by NicheNet v1; predicted
- CCL21 (C-C motif chemokine 21): listed by NicheNet v1; predicted
- CCL25 (C-C motif chemokine 25): listed by NicheNet v1; predicted
- CCL27 (C-C motif chemokine 27): listed by NicheNet v1; predicted
- CCL28 (C-C motif chemokine 28): listed by NicheNet v1; predicted
- CCL5 (C-C motif chemokine 5): listed by NicheNet v1; predicted
- CD74 (HLA class II histocompatibility antigen gamma chain): listed by Cellinker (via LIANA)
- CORT (Cortistatin): listed by NicheNet v1; predicted
- CXCL10 (C-X-C motif chemokine 10): listed by NicheNet v1; predicted
- CXCL11 (C-X-C motif chemokine 11): listed by NicheNet v1; predicted
- CXCL12 (Stromal cell-derived factor 1): listed by NicheNet v1; predicted
- CXCL13 (C-X-C motif chemokine 13): listed by NicheNet v1; predicted
- CXCL16 (C-X-C motif chemokine 16): listed by NicheNet v1; predicted
- CXCL2 (GRO-b): listed by Kirouac 2010
- CXCL3 (GRO-g): listed by Kirouac 2010
- CXCL5 (ENA-78): listed by Kirouac 2010
- CXCL7 (pro-platelet basic protein / NAP-2): listed by Kirouac 2010
- CXCL9 (C-X-C motif chemokine 9): listed by NicheNet v1; predicted
- GAL (Galanin peptides): listed by NicheNet v1; predicted
- GRO1: listed by Pavlicev 2017
- HEBP1 (Heme-binding protein 1): listed by NicheNet v1; predicted
- INSL5 (Insulin-like peptide INSL5): listed by NicheNet v1; predicted
- KNG1 (Kininogen-1): listed by NicheNet v1; predicted
- Leukotriene C4: listed by MetaLinksDB; metabolite activation
- Leukotriene E4: listed by MetaLinksDB; metabolite activation
- Lipoxin A4: listed by MetaLinksDB; metabolite activation
- NMS (Neuromedin-S): listed by NicheNet v1; predicted
- NMU (Neuromedin-U): listed by NicheNet v1; predicted
- NPB (Neuropeptide B): listed by NicheNet v1; predicted
- NPW (Neuropeptide W): listed by NicheNet v1; predicted
- NPY (Pro-neuropeptide Y): listed by NicheNet v1; predicted
- PDYN (Proenkephalin-B): listed by NicheNet v1; predicted
- PENK (Proenkephalin-A): listed by NicheNet v1; predicted
- PF4 (Platelet factor 4): listed by NicheNet v1; predicted
- PMCH (Pro-MCH): listed by NicheNet v1; predicted
- PNOC (Prepronociceptin): listed by NicheNet v1; predicted
- POMC (Pro-opiomelanocortin): listed by NicheNet v1; predicted
- PPY (Pancreatic polypeptide prohormone): listed by NicheNet v1; predicted
- PYY (Peptide YY): listed by NicheNet v1; predicted
- RLN3 (Relaxin-3): listed by NicheNet v1; predicted
- SAA1 (Serum amyloid A-1 protein): listed by NicheNet v1; predicted
- SST (Somatostatin): listed by NicheNet v1; predicted
- interleukin 8 (IL8): listed by Kirouac 2010